SynGO synapse annotation of Kif21b
GO-CAM causal activity model. Organism: Mus musculus.
Rationale: Figure 2: KIF21B is essential for AMPAR endocytosis. Knockout mice have a deficit in hippocampal LTD (ephys), fail to internalize GluR2 (GRIA2) upon NMDA stimulus and have impaired structural plasticity (unchanged spine density after stimulus). Figure 3: Y2H and reverse-IP assays showed KIF21B conditionally binds to ELMO1. Figure 4: KIF21B regulates the exit of ELMO1 from the dendritic spine. Time-lapse fluorescence micrographs of ELMO1-TagRFP-transfected dissociated hippocampal neurons revealed impaired ELMO1 dendritic spine-to-shaft translocation in KIF21B knockout mice. Figure S5, related to Figure 4 and 5: Accumulated KIF21B and ELMO1 co-localize with early and late endosomes. Figure 5, 6: Homotypic fusion of endosomes induces KIF21B and ELMO1 accumulation and KIF21B-dependent ELMO1 accumulation universally occurred upon NMDAR-mediated LTD. Authors conclude that "KIF21B sequesters ELMO1 Rac1GEF from dendritic spines to shaft endosomes". "We identified a Rac1 activity cycle in wild-type hippocampal neurons (Figures 7A and 7B) that is terminated through an atypical scaffolding activity of KIF21B kinesin for ELMO1 that is essential in driving the spine-to-shaft translocation of ELMO1 (Figures 4C-4E). This cycle was considered fundamental to NMDAR-dependent LTD expression because KIF21B/ELMO1 accumulation was consistently induced by the chemical, electrical, or behavioral stimuli that cause NMDAR-mediated LTD and fear extinction (Figure 6), and pharmacological recovery of this Rac1 cycle by CPYPP could significantly restore the LTD-associated cellular and behavioral phenotypes in Kif21b -/- mice (Figures 7G-7I and 7L-7S).". Experimental description: M&M: "A Kif21b-knockout mouse line was established by homologous recombination of C57BL/6-derived RENKA ESCs as previously described (Mishina and Sakimura, 2007)" antibody: "An anti-KIF21B antibody was raised in rabbits using the peptide AFKKRAKLQAENSEETDENC (568-586 aa) and affinity purified"
Gene products: Kif21b

Annotated activities:
1. activity of Kif21b [PMID 29949770]
   part of: retrograde dendritic transport (occurs in glutamatergic synapse (part of hippocampal formation)) [PMID 29949770]